ATP5MC1: pathway-derived functional interactions
Reactome functional interaction network. Organism: Homo sapiens.

- ATP5MC1 is functionally linked, without direction, to [same complex] ATP5F1A, ATP5F1B, ATP5F1C, ATP5F1D, ATP5F1E, ATP5ME, ATP5MF, ATP5MG, ATP5MJ, ATP5MK, ATP5PB, ATP5PD, ATP5PF, ATP5PO, DMAC2L, MT-ATP6, MT-ATP8.